Relations between molecules in a Homo sapiens pathway from PANTHER.
These relations were computed from reaction records, so a cited paper may support only one of the underlying steps.

- Each of CCNE1, CCNE2 changes the state of RPA3.
- Found in complexes with one another: CCNE1, CINP.

Genes (4): CCNE1, CCNE2, CINP, RPA3

Pathway: Cell cycle